cdh-4
Organism: Caenorhabditis elegans
Protein name: Cadherin-4

Receptors in cell-cell communication lists:
1. ptp-3 (Tyrosine-protein phosphatase Lar-like): listed by Armingol 2022; Neuronal communication; membrane-bound; FAT atypical cadherin to LAR-RPTP; literature supported